N-hydroxy-L-pipecolate biosynthesis

Organisms with evidence: Arabidopsis thaliana, Homo sapiens, Pseudomonas putida
Source: MetaCyc

Identifier: PWY-7861
Pathway class: Secondary Metabolite Biosynthesis
Expected taxonomic range: Viridiplantae
Expected taxonomic range: Viridiplantae

Reactions in order:
1. L-lysine + 2-oxoglutarate <=> 6-amino-2-oxohexanoate + L-glutamate (EC 2.6.1.-; RXN66-565)
   enzyme: lysine aminotransferase [Arabidopsis thaliana], encoded by ALD1 (At2g13810); cofactors: pyridoxal 5'-phosphate; activated by L-pipecolate
2. 6-amino-2-oxohexanoate <=> H+ + 1-piperideine-2-carboxylate + H2O (RXN-8172; spontaneous)
3. 1-piperideine-2-carboxylate + NAD(P)H + 2 H+ => L-pipecolate + NAD(P)+ (EC 1.5.1.1; RXN-8166)
   enzyme: 1-piperideine-2-carboxylate reductase, gene not recorded; activated by L-pipecolate
   enzyme: ketimine reductase [Homo sapiens], encoded by CRYM (Q14894)
   enzyme: delta1-piperideine-2-carboxylate reductase [Arabidopsis thaliana], encoded by SARD4
   enzyme: delta1-piperideine-2-carboxylate reductase [Pseudomonas putida], encoded by dpkA (Q88GX6); located in inner membrane (sensu Gram-negative Bacteria)
4. L-pipecolate + oxygen + NADH => N-hydroxy-L-pipecolate + H2O + NAD+ (EC 1.14.13.M77; RXN-21030)
   enzyme: L-pipecolate N-monooxygenase [Arabidopsis thaliana], encoded by FMO1 (At1g19250); cofactors: FAD; activated by L-pipecolate

Genes (5): ALD1, CRYM, SARD4, dpkA, FMO1
